MNXR96769: Chloride transport via oxalate countertransport (2:1)

Reaction: oxalate (MNXM291) [side 1] + 2 chloride (MNXM735978) [side 2] = oxalate (MNXM291) [side 2] + 2 chloride (MNXM735978) [side 1]
Mass and charge balanced. Transport between compartments.
Compounds:
- oxalate (MNXM291; chebi:30623), C2O4, charge -2, SMILES O=C([O-])C(=O)[O-]
- chloride (MNXM735978; chebi:17996), Cl, charge -1, SMILES [Cl-]

The same reaction in each source database:
- BiGG CLOXAtex2 (Chloride transport via oxalate countertransport (2:1)): 2 Chloride [cytosol] + Oxalate [extracellular] = Oxalate [cytosol] + 2 Chloride [extracellular]
- Rhea 75095: oxalate(out) + 2 chloride(in) = oxalate(in) + 2 chloride(out)
- VMH CLOXAtex2: 2 Chloride [extracellular] + oxalate(2-) [cytosol] => 2 Chloride [cytosol] + oxalate(2-) [extracellular]
